rfc4 (ZFIN:ZDB-GENE-040824-3)
GO-CAM causal activity model. Organism: Danio rerio.

Annotated activities:
- rfc4 acts causally upstream of or within retina development in camera-type eye [mutant phenotype: PMID 15716491]